Curated chemical-gene interactions, Comparative Toxicogenomics Database
Organism: Homo sapiens

The compound affects the expression of mRNA:
- ALDH1A2, ARHGAP9, BUB1B, CCL2, CD163, CD36, CDCA8, CHEK1, COLEC12, CST3, CTSL, CX3CR1, DOCK2, FOXA1, GBE1, GZMK, HSP90AB1, HSPA5, IL2RB, KIF20A, KIF23, KLRF1, MAL2, MARCHF1, MGP, MMP2, MYOM2, NFKBIA, PDAP1, PLAUR, PRAME, PTPRCAP, RGS19, RNPEPL1, SFRP1, SLC7A7, SMARCA1, TERT, TNFAIP3, UCK1 (PMID 17616785)

The compound results in increased methylation of gene:
- IL18, IL1B, SERPINE1 (PMID 30116142)

The compound analog results in decreased activity of protein:
- ACHE, BCHE (PMID 17980356)

The compound results in decreased expression of mRNA:
- CCL2 (PMID 30116142)

The compound binds to protein:
- CHRNA7 (PMID 19287501)

The compound results in increased activity of protein:
- CHRNA7 (PMID 10082212)

The compound results in increased expression of mRNA:
- PPARGC1A (PMID 23056435)

Interactions in context:
- ACHE protein alternative form inhibits the reaction [the compound binds to CHRNA7 protein] (PMID 19287501)
- the compound binds to and results in decreased activity of BCHE protein (PMID 31173753)
- 2-(4-morpholinyl)-8-phenyl-4H-1-benzopyran-4-one inhibits the reaction [[Methionine deficiency co-treated with the compound deficiency] results in increased expression of CD36 mRNA] (PMID 25712622)
- [Methionine deficiency co-treated with the compound deficiency] results in increased expression of CD36 mRNA (PMID 25712622)
- Quercetin inhibits the reaction [[Methionine deficiency co-treated with the compound deficiency] results in increased expression of CD36 mRNA] (PMID 25712622)
- [the compound co-treated with Vitamin B 12 co-treated with Folic Acid] results in decreased expression of CD40 mRNA (PMID 30116142)
- 2-(4-morpholinyl)-8-phenyl-4H-1-benzopyran-4-one inhibits the reaction [[Methionine deficiency co-treated with the compound deficiency] results in decreased expression of CEBPA mRNA] (PMID 25712622)
- [Methionine deficiency co-treated with the compound deficiency] results in decreased expression of CEBPA mRNA (PMID 25712622)
- 2-(4-morpholinyl)-8-phenyl-4H-1-benzopyran-4-one inhibits the reaction [[Methionine deficiency co-treated with the compound deficiency] results in increased expression of CEBPB mRNA] (PMID 25712622)
- [Methionine deficiency co-treated with the compound deficiency] results in increased expression of CEBPB mRNA (PMID 25712622)
- Quercetin inhibits the reaction [[Methionine deficiency co-treated with the compound deficiency] results in increased expression of CEBPB mRNA] (PMID 25712622)
- CHDH gene SNP affects the susceptibility to the compound (PMID 17616785)
- the compound affects the activity of [CHRNA4 protein binds to CHRNB2 protein] (PMID 14645658)
- the compound inhibits the reaction [epibatidine binds to [CHRNA4 protein binds to CHRNB2 protein]] (PMID 14645658)
- beta-thujone inhibits the reaction [the compound results in increased activity of CHRNA7 protein] (PMID 28395994)
- the compound binds to and results in increased activity of CHRNA7 protein (PMID 12626641)
- CHRNA7 protein mutant form results in increased susceptibility to the compound (PMID 10082212)
- methyllycaconitine inhibits the reaction [the compound results in increased activity of CHRNA7 protein] (PMID 28395994)
- [CSF3 protein co-treated with Paclitaxel] results in decreased abundance of the compound (PMID 9018096)
- DEK protein results in decreased chemical synthesis of and results in increased secretion of the compound (PMID 28558019)
- 2-(4-morpholinyl)-8-phenyl-4H-1-benzopyran-4-one promotes the reaction [[Methionine deficiency co-treated with the compound deficiency] results in decreased expression of FABP1 mRNA] (PMID 25712622)
- [Methionine deficiency co-treated with the compound deficiency] results in decreased expression of FABP1 mRNA (PMID 25712622)
- Quercetin inhibits the reaction [[Methionine deficiency co-treated with the compound deficiency] results in decreased expression of FABP1 mRNA] (PMID 25712622)
- 2-(4-morpholinyl)-8-phenyl-4H-1-benzopyran-4-one promotes the reaction [[Methionine deficiency co-treated with the compound deficiency] results in decreased expression of FOXA1 mRNA] (PMID 25712622)
- [Methionine deficiency co-treated with the compound deficiency] results in decreased expression of FOXA1 mRNA (PMID 25712622)
- Quercetin inhibits the reaction [[Methionine deficiency co-treated with the compound deficiency] results in decreased expression of FOXA1 mRNA] (PMID 25712622)
- [the compound co-treated with Vitamin B 12 co-treated with Folic Acid] results in decreased expression of IL1B mRNA (PMID 30116142)
- [the compound co-treated with Vitamin B 12 co-treated with Folic Acid] results in decreased secretion of IL1B protein (PMID 30116142)
- [the compound co-treated with Vitamin B 12 co-treated with Folic Acid] results in increased methylation of IL1B gene (PMID 30116142)
- MTHFD1 gene SNP affects the susceptibility to the compound (PMID 17616785)
- 2-(4-morpholinyl)-8-phenyl-4H-1-benzopyran-4-one promotes the reaction [[Methionine deficiency co-treated with the compound deficiency] results in increased expression of NOS2 mRNA] (PMID 25712622)
- [Methionine deficiency co-treated with the compound deficiency] results in increased expression of NOS2 mRNA (PMID 25712622)
- Quercetin inhibits the reaction [[Methionine deficiency co-treated with the compound deficiency] results in increased expression of NOS2 mRNA] (PMID 25712622)
- 2-(4-morpholinyl)-8-phenyl-4H-1-benzopyran-4-one inhibits the reaction [[Methionine deficiency co-treated with the compound deficiency] results in increased expression of NR0B2 mRNA] (PMID 25712622)
- [Methionine deficiency co-treated with the compound deficiency] results in increased expression of NR0B2 mRNA (PMID 25712622)
- Quercetin inhibits the reaction [[Methionine deficiency co-treated with the compound deficiency] results in increased expression of NR0B2 mRNA] (PMID 25712622)
- PEMT gene SNP affects the susceptibility to the compound (PMID 17616785)
- 2-(4-morpholinyl)-8-phenyl-4H-1-benzopyran-4-one inhibits the reaction [[Methionine deficiency co-treated with the compound deficiency] results in decreased expression of PPARA mRNA] (PMID 25712622)
- [Methionine deficiency co-treated with the compound deficiency] results in decreased expression of PPARA mRNA (PMID 25712622)
- Quercetin inhibits the reaction [[Methionine deficiency co-treated with the compound deficiency] results in decreased expression of PPARA mRNA] (PMID 25712622)
- [the compound co-treated with Vitamin B 12 co-treated with Folic Acid] results in increased expression of SERPINE1 mRNA (PMID 30116142)
- [the compound co-treated with Vitamin B 12 co-treated with Folic Acid] results in increased methylation of SERPINE1 gene (PMID 30116142)
- the compound promotes the reaction [SLC20A2 protein results in increased uptake of Phosphates] (PMID 17494632)
- the compound inhibits the reaction [SLC22A5 protein results in increased uptake of Carnitine] (PMID 16928358)
- 2-(4-morpholinyl)-8-phenyl-4H-1-benzopyran-4-one inhibits the reaction [[Methionine deficiency co-treated with the compound deficiency] results in decreased expression of SLC27A5 mRNA] (PMID 25712622)
- [Methionine deficiency co-treated with the compound deficiency] results in decreased expression of SLC27A5 mRNA (PMID 25712622)
- Quercetin inhibits the reaction [[Methionine deficiency co-treated with the compound deficiency] results in decreased expression of SLC27A5 mRNA] (PMID 25712622)
- 2-(4-morpholinyl)-8-phenyl-4H-1-benzopyran-4-one inhibits the reaction [[Methionine deficiency co-treated with the compound deficiency] results in increased expression of SOCS3 mRNA] (PMID 25712622)
- [Methionine deficiency co-treated with the compound deficiency] results in increased expression of SOCS3 mRNA (PMID 25712622)
- Quercetin inhibits the reaction [[Methionine deficiency co-treated with the compound deficiency] results in increased expression of SOCS3 mRNA] (PMID 25712622)
- 2-(4-morpholinyl)-8-phenyl-4H-1-benzopyran-4-one inhibits the reaction [[Methionine deficiency co-treated with the compound deficiency] results in increased expression of TNF mRNA] (PMID 25712622)
- [the compound co-treated with Vitamin B 12 co-treated with Folic Acid] results in decreased expression of TNF mRNA (PMID 30116142)
- [the compound co-treated with Vitamin B 12 co-treated with Folic Acid] results in decreased secretion of TNF protein (PMID 30116142)
- [Methionine deficiency co-treated with the compound deficiency] results in increased expression of TNF mRNA (PMID 25712622)
- Quercetin inhibits the reaction [[Methionine deficiency co-treated with the compound deficiency] results in increased expression of TNF mRNA] (PMID 25712622)

Effects on cell and tissue processes:
- 2-(4-morpholinyl)-8-phenyl-4H-1-benzopyran-4-one inhibits the reaction [[Methionine deficiency co-treated with the compound deficiency] results in increased activation of protein kinase B activity], in Liver, Cell Line, Tumor (PMID 25712622)
- [Methionine deficiency co-treated with the compound deficiency] results in increased activation of protein kinase B activity, in Liver, Cell Line, Tumor (PMID 25712622)
- Quercetin inhibits the reaction [[Methionine deficiency co-treated with the compound deficiency] results in increased activation of protein kinase B activity], in Liver, Cell Line, Tumor (PMID 25712622)
- [the compound co-treated with benzyloxyaspartate] affects amino acid transport, in Hep G2 Cells (PMID 32363662)
- [[the compound co-treated with benzyloxyaspartate] affects amino acid transport] which results in decreased uptake of D-Aspartic Acid, in Hep G2 Cells (PMID 32363662)
- CHD8 protein affects the reaction [[O,O-diethyl O-3,5,6-trichloro-2-pyridyl phosphate affects choline metabolic process] which results in decreased abundance of the compound], in Neural Stem Cells, Cell Line (PMID 34259569)
- [O,O-diethyl O-3,5,6-trichloro-2-pyridyl phosphate affects choline metabolic process] which results in decreased abundance of the compound, in Neural Stem Cells, Cell Line (PMID 34259569)
- the compound affects DNA methylation on cytosine within a CG sequence, in THP-1 Cells (PMID 30116142)
- [the compound affects DNA methylation on cytosine within a CG sequence] which results in increased methylation of IL18 gene, in THP-1 Cells (PMID 30116142)
- [the compound affects DNA methylation on cytosine within a CG sequence] which results in increased methylation of IL1B gene, in THP-1 Cells (PMID 30116142)
- [the compound affects DNA methylation on cytosine within a CG sequence] which results in increased methylation of SERPINE1 gene, in THP-1 Cells (PMID 30116142)
- [the compound co-treated with Vitamin B 12 co-treated with Folic Acid] affects DNA methylation on cytosine within a CG sequence, in THP-1 Cells (PMID 30116142)
- [[the compound co-treated with Vitamin B 12 co-treated with Folic Acid] affects DNA methylation on cytosine within a CG sequence] which results in increased methylation of IL1B gene, in THP-1 Cells (PMID 30116142)
- [[the compound co-treated with Vitamin B 12 co-treated with Folic Acid] affects DNA methylation on cytosine within a CG sequence] which results in increased methylation of SERPINE1 gene, in THP-1 Cells (PMID 30116142)
- [mono-(2-ethylhexyl)phthalate affects ethanolamine metabolic process] which results in increased abundance of the compound, in Adipocytes (PMID 22017230)
- [Methionine deficiency co-treated with the compound deficiency] results in increased lipid oxidation, in Liver, Cell Line, Tumor (PMID 25712622)
- Quercetin inhibits the reaction [[Methionine deficiency co-treated with the compound deficiency] results in increased lipid oxidation], in Liver, Cell Line, Tumor (PMID 25712622)
- [[Polystyrenes results in increased abundance of Microplastics] which affects metabolic process] which results in decreased abundance of the compound, in Liver, Epithelial Cells, Cell Line, Transformed (PMID 38065500)
- the compound promotes the reaction [SLC20A2 protein results in increased phosphate ion transmembrane transport], in Oocytes (PMID 17494632)
- [the compound co-treated with 1-(5-chloro-2,4-dimethoxyphenyl)-3-(5-methylisoxazol-3-yl)urea] results in increased positive regulation of cytosolic calcium ion concentration, in Induced Pluripotent Stem Cells, Neurons, Cells, Cultured (PMID 25906356)
- [Methionine deficiency co-treated with the compound deficiency] results in increased positive regulation of fatty acid transport, in Liver, Cell Line, Tumor (PMID 25712622)
- [[Methionine deficiency co-treated with the compound deficiency] results in increased positive regulation of fatty acid transport] which results in increased uptake of Fatty Acids, in Liver, Cell Line, Tumor (PMID 25712622)
- Quercetin inhibits the reaction [[Methionine deficiency co-treated with the compound deficiency] results in increased positive regulation of fatty acid transport], in Liver, Cell Line, Tumor (PMID 25712622)
- Quercetin inhibits the reaction [[[Methionine deficiency co-treated with the compound deficiency] results in increased positive regulation of fatty acid transport] which results in increased uptake of Fatty Acids], in Liver, Cell Line, Tumor (PMID 25712622)
- 2-(4-morpholinyl)-8-phenyl-4H-1-benzopyran-4-one inhibits the reaction [[Methionine deficiency co-treated with the compound deficiency] results in increased positive regulation of lipid storage], in Liver, Cell Line, Tumor (PMID 25712622)
- [Methionine deficiency co-treated with the compound deficiency] results in increased positive regulation of lipid storage, in Liver, Cell Line, Tumor (PMID 25712622)
- Quercetin inhibits the reaction [[Methionine deficiency co-treated with the compound deficiency] results in increased positive regulation of lipid storage], in Liver, Cell Line, Tumor (PMID 25712622)
- 2-(4-morpholinyl)-8-phenyl-4H-1-benzopyran-4-one promotes the reaction [[Methionine deficiency co-treated with the compound deficiency] results in increased positive regulation of reactive oxygen species biosynthetic process], in Liver, Cell Line, Tumor (PMID 25712622)
- [Methionine deficiency co-treated with the compound deficiency] results in increased positive regulation of reactive oxygen species biosynthetic process, in Liver, Cell Line, Tumor (PMID 25712622)
- Quercetin inhibits the reaction [[Methionine deficiency co-treated with the compound deficiency] results in increased positive regulation of reactive oxygen species biosynthetic process], in Liver, Cell Line, Tumor (PMID 25712622)
- chrysin inhibits the reaction [[Methionine deficiency co-treated with the compound deficiency] results in increased protein kinase C activity], in Hep G2 Cells (PMID 32220030)
- [Methionine deficiency co-treated with the compound deficiency] results in increased protein kinase C activity, in Hep G2 Cells (PMID 32220030)
- [Cantharidin affects regulation of cellular metabolic process] which results in decreased abundance of the compound, in Hepatocytes, Cell Line (PMID 32726682)
- [[Air Pollutants results in increased abundance of [Particulate Matter co-treated with Nitrogen Dioxide]] which affects serine family amino acid metabolic process] which affects the abundance of the compound, in Serum (PMID 35091019)

Compound: Choline (MeSH D002794)
